UBBP2 (Homo sapiens): relations recorded in Comparative Toxicogenomics Database

UBBP2 is affected by bisphenol A [PMID 33476716]; silicon dioxide [PMID 25351596].